MNXR110405: R06627

Reaction: S-adenosyl-L-homocysteine (MNXM1102167) + H(+) (MNXM1) + dTDP-3-amino-2,3,6-trideoxy-C-methyl-D-erythro-hexopyranos-4-ulose (MNXM7327) = S-adenosyl-L-methionine (MNXM1363767) + dTDP-3-amino-2,3,6-trideoxy-D-threo-hexopyranos-4-ulose (MNXM7328)
Mass and charge balanced.
Compounds:
- S-adenosyl-L-homocysteine (MNXM1102167; chebi:57856), C14H20N6O5S, charge 0, SMILES NC1=NC=NC2=C1N=CN2[C@@H]1O[C@H](CSCC[C@H]([NH3+])C(=O)[O-])[C@@H](O)[C@H]1O
- H(+) (MNXM1; mnx:PROTON), H, charge 1, SMILES [H+]
- dTDP-3-amino-2,3,6-trideoxy-C-methyl-D-erythro-hexopyranos-4-ulose (MNXM7327; chebi:32331), C17H27N3O13P2, charge 0, SMILES CC1=CN([C@H]2C[C@H](O)[C@@H](COP(=O)(O)OP(=O)(O)O[C@@H]3C[C@](C)(N)C(=O)[C@@H](C)O3)O2)C(=O)NC1=O
- S-adenosyl-L-methionine (MNXM1363767; chebi:59789), C15H23N6O5S, charge 1, SMILES C[S+](CC[C@H]([NH3+])C(=O)[O-])C[C@H]1O[C@@H](N2C=NC3=C2N=CN=C3N)[C@H](O)[C@@H]1O
- dTDP-3-amino-2,3,6-trideoxy-D-threo-hexopyranos-4-ulose (MNXM7328; chebi:32332), C16H25N3O13P2, charge 0, SMILES CC1=CN([C@H]2C[C@H](O)[C@@H](COP(=O)(O)OP(=O)(O)O[C@@H]3C[C@@H](N)C(=O)[C@@H](C)O3)O2)C(=O)NC1=O
EC numbers: 2.1.1

The same reaction in each source database:
- KEGG R06627: dTDP-3-amino-2,3,6-trideoxy-4-keto-D-glucose + S-Adenosyl-L-methionine <=> dTDP-3-amino-2,3,6-trideoxy-C-methyl-D-erythro-hexopyranos-4-ulose + S-Adenosyl-L-homocysteine
- MetaCyc RXN-15227: S-adenosyl-L-methionine + dTDP-3-amino-4-dehydro-2,3,6-trideoxy-alpha-D-glucose => dTDP-2,3,6-trideoxy-3-C-methyl-3-amino-4-dehydro-alpha-D-glucose + S-adenosyl-L-homocysteine + H+
- ModelSEED rxn04476 (R06627): S-Adenosyl-L-methionine + dTDP-3-amino-2,3,6-trideoxy-D-threo-hexopyranos-4-ulose = S-Adenosyl-homocysteine + H+ + dTDP-3-amino-2,3,6-trideoxy-C-methyl-D-erythro-hexopyranos-4-ulose
